MNXR134362: R03383

Reaction: methylmalonate (MNXM1572) + H(+) (MNXM1) + CoA (MNXM727276) = (R)-methylmalonyl-CoA (MNXM738783) + H2O (WATER)
Mass and charge balanced.

The same reaction in each source database:
- ModelSEED rxn02425 (R03383): H2O + L-methylmalonyl-CoA = CoA + H+ + Methylmalonate
